Bronopol (JAN/INN)
KEGG drug D01577

Properties
Formula: C3H6BrNO4
Exact mass: 198.9480
Mol weight: 199.99

Efficacy
Pharmaceutic aid (antiseptic)

Comment
Same as: C13034

Cross-references
CAS: 52-51-7
PubChem: 7848640
LigandBox: D01577
NIKKAJI: J1.911I
